Relations of Homo sapiens ZNF678 in Comparative Toxicogenomics Database, through Pathway Commons
This database curates links between chemicals and genes. Its gene-to-gene pairs are inferred by rule, often only because both genes are linked to the same chemical, so the cited papers may not show a direct effect.

ZNF678 has its expression controlled by NOG [PMID 27188386].
ZNF678 is affected by (-)-epigallocatechin 3-gallate [PMID 22079256]; Aflatoxin B2 alpha [PMID 30157460]; Copper [PMID 20971185]; Delta(9)-tetrahydrocannabinol [PMID 29691375]; Resveratrol [PMID 23557933]; aristolochic acid A [PMID 33212167]; benzo[a]pyrene [PMID 30157460]; bisphenol A [PMID 29275510]; cadmium atom [PMID 35301059]; cisplatin [PMID 27392435]; copper(II) sulfate [PMID 19549813]; coumestrol [PMID 19167446]; dicrotophos [PMID 28302478]; dorsomorphin [PMID 27188386]; ethyl methanesulfonate [PMID 23649840]; leflunomide [PMID 28988120]; methyl methanesulfonate [PMID 23649840]; methylmercury chloride [PMID 28001369]; phenylmercury acetate [PMID 26272509, 27188386]; potassium chromate [PMID 22079256]; sunitinib [PMID 31533062]; trichostatin A [PMID 24935251]; valproic acid [PMID 23179753, 24383497, 25192806, 26272509, 27188386, 28001369].